RHEA:70919: dopamine(out) + chloride(out) + Na(+)(out) = dopamine(in) + chloride(in) + Na(+)(in)

Participants:
- dopamine [dopaminium(1+)] (outside): CHEBI:59905; formula C8H12NO2, charge 1; SMILES [NH3+]CCc1ccc(O)c(O)c1
- chloride (outside): CHEBI:17996; formula Cl, charge -1; SMILES [Cl-]
- Na(+) [sodium(1+)] (outside): CHEBI:29101; formula Na, charge 1; SMILES [Na+]
- dopamine [dopaminium(1+)] (inside): CHEBI:59905; formula C8H12NO2, charge 1; SMILES [NH3+]CCc1ccc(O)c(O)c1
- chloride (inside): CHEBI:17996; formula Cl, charge -1; SMILES [Cl-]
- Na(+) [sodium(1+)] (inside): CHEBI:29101; formula Na, charge 1; SMILES [Na+]
Reaction SMILES (left to right): [NH3+]CCC1=CC=C(O)C(O)=C1.[Cl-].[Na+]>>[NH3+]CCC1=CC=C(O)C(O)=C1.[Cl-].[Na+]
Status: approved, transport across a membrane, chemically balanced.
Gene Ontology function: GO:0005330 dopamine:sodium symporter activity
Cross-references: Reactome R-HSA-379393.5

Enzymes curated in Swiss-Prot (8 proteins, 5 organisms):
- Bos taurus (Bovine): SLC6A3, Sodium-dependent dopamine transporter (P27922; experimental; PMID:1722321); SLC6A2, Sodium-dependent noradrenaline transporter (P51143; by similarity)
- Homo sapiens (Human): SLC6A2, Sodium-dependent noradrenaline transporter (P23975; experimental; PMID:11093780, PMID:39048818); SLC6A3, Sodium-dependent dopamine transporter (Q01959; experimental; PMID:10375632, PMID:11093780, PMID:1406597, PMID:15505207, PMID:19478460, PMID:39112703, PMID:39112705, PMID:8302271)
- Mus musculus (Mouse): Slc6a2, Sodium-dependent noradrenaline transporter (O55192; by similarity); Slc6a3, Sodium-dependent dopamine transporter (Q61327; experimental; PMID:10375632, PMID:12606774)
- Rattus norvegicus (Rat): Slc6a3, Sodium-dependent dopamine transporter (P23977; experimental; PMID:1502198, PMID:1765147, PMID:1948034, PMID:1948035)
- Macaca fascicularis (Crab-eating macaque) (Cynomolgus monkey): SLC6A3, Sodium-dependent dopamine transporter (Q9GJT6; by similarity)

Literature: PMID:11093780, PMID:8636118, PMID:8125921
